*Porphyrin and Chlorophyll Metabolism in Leishmania major strain Friedlin
Subsystem of OptFlux repository model iAC560, a genome-scale metabolic model of Leishmania major strain Friedlin. It holds 5 reactions and 5 genes.

1. coproporphyrinogen oxidase, EC 1.3.3.3
   Coproporphyrinogen III + 2 H + O2 => 2 CO2 + 2 H2O + Protoporphyrinogen IX  (cytosol)
   Genes: LmjF06.1270

2. protoporphyrinogen oxidase, EC 1.3.3.4
   1.5 O2 + Protoporphyrinogen IX => 3 H2O + Protoporphyrin  (cytosol)
   Genes: LmjF06.1280

3. Heme B synthesis reaction, EC 4.99.1.1
   Fe2 + Protoporphyrin => H + Protoheme  (cytosol)
   Genes: LmjF17.1460

4. Heme O synthase, mitochondrial, EC 2.5.1.-
   Farnesyl diphosphate + H2O + Protoheme => H + Heme O + Diphosphate  (mitochondria)
   Genes: LmjF23.1520

5. Heme A synthase, mitochondrial, EC 1.3
   H2O + Heme O => 4 H + Heme A  (mitochondria)
   Genes: LmjF28.2680